COP9 signalosome complex
Mammalia, CORUM

CSN is a key player in the functional regulation of hepatopoietin (HPO).It also functions at the interface between signal transduction, ubiquitin-dependent proteolysis, and developmental control. Since COPS8 from green monkey was not available in the UniProt database at the time of annotation, the orthologous protein from mouse was used.

Synonyms: CSN
Functions: liver development; nucleus
Cell line: COS-7 cells; liver
Purification: coimmunoprecipitation; blue native page
Reference: PMID 15304329

Subunits (5):
- Cops8: COP9 signalosome complex subunit 8
- COPS5: COP9 signalosome subunit 5
- GPS1: G protein pathway suppressor 1
- COPS2: COP9 signalosome subunit 2
- GFER: Sulfhydryl oxidase
